Compound: N-Acetyl-alpha-D-glucosamine 1-phosphate
KEGG compound C04501

Properties
  Formula: C8H16NO9P
  Exact mass: 301.0563
  Mol weight: 301.19

Reactions
  UTP + N-Acetyl-alpha-D-glucosamine 1-phosphate <=> Diphosphate + UDP-N-acetyl-alpha-D-glucosamine (R00416, EC 2.7.7.23)
  Acetyl-CoA + alpha-D-Glucosamine 1-phosphate <=> CoA + N-Acetyl-alpha-D-glucosamine 1-phosphate (R05332, EC 2.3.1.157)
  N-Acetyl-D-glucosamine 6-phosphate <=> N-Acetyl-alpha-D-glucosamine 1-phosphate (R08193, EC 5.4.2.3)
  N-Acetyl-D-glucosamine + ATP <=> N-Acetyl-alpha-D-glucosamine 1-phosphate + ADP (R08968, EC 2.7.1.162, 2.7.1.-)
  Chitobiose + Orthophosphate <=> N-Acetyl-D-glucosamine + N-Acetyl-alpha-D-glucosamine 1-phosphate (R09942, EC 2.4.1.280)

Pathways
  Amino sugar and nucleotide sugar metabolism (map00520)
  O-Antigen nucleotide sugar biosynthesis (map00541)
  Metabolic pathways (map01100)
  Biosynthesis of nucleotide sugars (map01250)

Modules
  UDP-GlcNAc biosynthesis, eukaryotes, Fru-6P => UDP-GlcNAc (M00892)
  UDP-GlcNAc biosynthesis, prokaryotes, Fru-6P => UDP-GlcNAc (M00909)
  UDP-MurNAc biosynthesis, Fru-6P => UDP-MurNAc (M00995)
  UDP-GlcNAc biosynthesis, GlcNAc => UDP-GlcNAc (M01003)

Cross-references
  PubChem: 7115
  ChEBI: 16446
  PDB-CCD: GN1[PDBj]
  J-GLOBAL: J442.512J
